MCPH1: pathway-derived functional interactions
Reactome functional interaction network. Organism: Homo sapiens.

- MCPH1 is functionally linked, without direction, to [same complex, shared input] NCAPD3, NCAPG2, NCAPH2, SET, SMC2, SMC4.